MNXR190686: S-adenosylmethioninamine:putrescine 3-aminopropyltransferase, mitochondria

Reaction: S-methyl-5'-thioadenosine (MNXM1101977) + spermidine (MNXM124) + H(+) (MNXM1) = S-adenosyl 3-(methylsulfanyl)propylamine (MNXM1103325) + putrescine (MNXM118)
Mass and charge balanced.
EC numbers: 2.5.1.16 (spermidine synthase)

The same reaction in each source database:
- BiGG APAPTm (S-adenosylmethioninamine:putrescine 3-aminopropyltransferase, mitochondria): H+ + 5-Methylthioadenosine + Spermidine = Putrescine + S-Adenosylmethioninamine
- BiGG SPMS (Spermidine synthase): 5-Methylthioadenosine + H+ + Spermidine = S-Adenosylmethioninamine + Putrescine
- KEGG R01920 (S-adenosylmethioninamine:putrescine 3-aminopropyltransferase): S-Adenosylmethioninamine + Putrescine <=> 5'-Methylthioadenosine + Spermidine
- MetaCyc SPERMIDINESYN-RXN: putrescine + S-adenosyl 3-(methylsulfanyl)propylamine <=> H+ + spermidine + S-methyl-5'-thioadenosine
- Rhea 12721: S-adenosyl 3-(methylsulfanyl)propylamine + putrescine = S-methyl-5'-thioadenosine + spermidine + H(+)
- SABIO-RK 1974: Putrescine + S-Adenosylmethioninamine = 5'-Deoxy-5'-(methylthio)adenosine + Spermidine
- ModelSEED rxn01406 (S-adenosylmethioninamine:putrescine 3-aminopropyltransferase; Aminopropyltransferase; Putrescine aminopropyltransferase; R01920; S-Adenosylmethioninamine:putrescine 3-aminopropyltransferase; SpeE; Spermidine synthase; putrescine aminopropyltransferase; spermidine synthase; spermidine synthetase; spermidinesynthase): Putrescine + S-Adenosylmethioninamine = H+ + 5-Methylthioadenosine + Spermidine
- ModelSEED rxn28988 (Putrescine aminopropyltransferase; Aminopropyltransferase; S-Adenosylmethioninamine:putrescine 3-aminopropyltransferase; S-adenosylmethioninamine:putrescine 3-aminopropyltransferase; SPERMIDINESYN-RXN.m; SpeE; Spermidine synthase; putrescine aminopropyltransferase; spermidine synthase; spermidine synthetase; spermidinesynthase): Putrescine + S-Adenosylmethioninamine = H+ + 5-Methylthioadenosine + Spermidine
- VMH SPMS: S-Adenosylmethioninamine + Putrescine => h + 5-Methylthioadenosine + Spermidine
